GDP-L-fucose synthase (GER1, UniProt O49213)

Organism: Arabidopsis thaliana
EC: 1.1.1.271 

Function
GDP-L-fucose synthase is an enzyme found in the cytosol that catalyzes a reaction in mannose metabolism whereby GDP-4-dehydro-6-deoxy-D-mannose is converted into GDP-L-fucose. In Arabidopsis thaliana, it is encoded by 2 genes (GER1, GER2).

Reactions catalysed
GDP-4-Dehydro-6-deoxy-D-mannose + NADPH + Hydrogen Ion => GDP-L-fucose + NADP